Reaction catalysed:
- ATP + dephospho-[[hydroxymethylglutaryl-CoA reductase (NADPH)] kinase] = ADP + [[hydroxymethylglutaryl-CoA reductase (NADPH)] kinase]

This is EC 2.7.11.3, dephospho-[reductase kinase] kinase.
Other names: AMP-activated kinase; AMP-activated protein kinase kinase; hydroxymethylglutaryl coenzyme A reductase kinase kinase; reductase kinase; reductase kinase kinase
Class: Transferases (EC 2.-.-.-) > Transferring phosphorus-containing groups (EC 2.7.-.-) > Protein-serine/threonine kinases (EC 2.7.11.-)
Comments:
- Activated by AMP and is specific for its substrate.
- Phosphorylates and activates EC 2.7.11.31 which has been inactivated by EC 3.1.3.16.
- Formerly EC 2.7.1.110.
